Reaction: H2O + L-Aspartic acid beta-(7-amido-4-methylcoumarin) <-> L-Aspartate + 7-Amino-4-methylcoumarin (SABIO-RK)

Bitis gabonica rhinoceros: glutamyl aminopeptidase (EC 3.4.11.7), D3UW23. Source: Purification and functional characterisation of rhiminopeptidase A, a novel aminopeptidase from the venom of Bitis gabonica rhinoceros (PMID 20706583).
  H2O + L-Aspartic acid beta-(7-amido-4-methylcoumarin) => 7-Amino-4-methylcoumarin + L-Aspartate; tissue venom; rate law Michaelis-Menten; 37 °C; Km(L-Aspartic acid beta-(7-amido-4-methylcoumarin)) 0.004119 ± 0.000135 M, kcat/Km(L-Aspartic acid beta-(7-amido-4-methylcoumarin)) 1.3e+06 ± 5e+05 M^-1 s^-1, kcat 5.3 ± 0.8 s^-1
  L-Aspartic acid beta-(7-amido-4-methylcoumarin) + H2O => 7-Amino-4-methylcoumarin + L-Aspartate; tissue venom; cofactor Ca2+; rate law Michaelis-Menten; 37 °C; kcat 23.1 ± 1.4 s^-1, Km(L-Aspartic acid beta-(7-amido-4-methylcoumarin)) 0.002478 ± 6.1e-05 M, concentration(Ca2+) 0.0012 M, kcat/Km(L-Aspartic acid beta-(7-amido-4-methylcoumarin)) 9.3e+06 ± 1.7e+06 M^-1 s^-1
Rattus norvegicus: asparaginase (EC 3.5.1.1), Asrgl1 (Q8VI04). Source: Gliap--a novel untypical L-asparaginase localized to rat brain astrocytes (PMID 12753071).
  L-Aspartic acid beta-(7-amido-4-methylcoumarin) + H2O => L-Aspartate + 7-Amino-4-methylcoumarin; tissue astrocyte; rate law Michaelis-Menten; recombinant; pH 7.5, 37 °C; concentration(L-Aspartic acid beta-(7-amido-4-methylcoumarin)) 0 to 0.004 M, Km(L-Aspartic acid beta-(7-amido-4-methylcoumarin)) 0.0024 ± 0.0006 M